Text mining of the figure suggests these Homo sapiens genes: WNT2, TBX5, WNT2B, SHH
Text mining of the figure suggests these Mus musculus genes: Wnt2, Tbx5, Wnt2b, Shh

Caption: Tbx5 is required for a mesoderm–endoderm bidirectional signaling loop for cardiopulmonary development. Model of genetic interaction between Tbx5, canonical Wnt signaling, and Hh signaling for PE specification, pulmonary morphogenesis, and cardiac septation. TBX5, expressed in the CPPs (purple) initiates the bidirectional signaling loop through direct activation of Wnt2 and Wnt2b expression. Canonical Wnt signaling drives pulmonary specification in the foregut endoderm and Nkx2-1 expression. SHH, derived from the PE (green) signals back to the CPPs where it cooperatively activates Wnt2b but not Wnt2. Shh signaling drives both atrial septation and lung bud morphogenesis through previously described downstream targets.
Paper: Evolutionarily conserved Tbx5–Wnt2/2b pathway orchestrates cardiopulmonary development. Jeffrey D. Steimle, et al. Proc Natl Acad Sci U S A. 2018 Nov 6;115(45):E10615-E10624. PMC6233116, F7
Pathway figure: Tbx5 is required for a mesoderm–endoderm bidirectional signaling loop for cardiopulmonary development
